U 0126 (part 1 of 3)
Rattus norvegicus, Comparative Toxicogenomics Database, MeSH C113580

U 0126 results in decreased expression of protein:
- Kcnc1, Kcnc2 (PMID 18775767)
- Chrna7 (PMID 29341888)
- Nfe2l2 (PMID 28087833)

U 0126 results in decreased secretion of protein:
- App (PMID 29341888)
- Ccl2 (PMID 20050970)

U 0126 results in decreased expression of mRNA:
- Bdnf (PMID 15287886)
- Ccl2 (PMID 20050970)

U 0126 results in decreased localization of protein modified form:
- Mapk1, Mapk3 (PMID 18775851)

U 0126 results in decreased phosphorylation of protein:
- Mapk1, Mapk3 (PMID 19428505)

U 0126 results in increased expression of mRNA:
- Kcnip2 (PMID 16385079)

Interactions in context:
- U 0126 inhibits the reaction [1-Naphthylisothiocyanate results in decreased expression of ABCB11 mRNA] (PMID 27702592)
- U 0126 inhibits the reaction [1-Naphthylisothiocyanate results in decreased expression of ABCB11 protein] (PMID 27702592)
- U 0126 inhibits the reaction [1-Naphthylisothiocyanate results in decreased expression of ABCC2 mRNA] (PMID 27702592)
- U 0126 inhibits the reaction [1-Naphthylisothiocyanate results in decreased expression of ABCC2 protein] (PMID 27702592)
- U 0126 inhibits the reaction [AGT protein inhibits the reaction [Glycochenodeoxycholic Acid results in increased activity of CASP3 protein]] (PMID 23300732)
- U 0126 inhibits the reaction [AGT protein modified form results in increased activity of GATA4 protein] (PMID 21108934)
- U 0126 inhibits the reaction [AGT protein modified form results in increased expression of FGF2 mRNA] (PMID 21108934)
- U 0126 inhibits the reaction [AGT protein modified form results in increased expression of FGF2 protein] (PMID 21108934)
- U 0126 inhibits the reaction [AGT protein results in increased degradation of SYP protein] (PMID 18487452)
- U 0126 inhibits the reaction [AGT protein results in increased expression of MYLK protein] (PMID 18511912)
- U 0126 inhibits the reaction [AGT protein results in increased expression of POSTN mRNA] (PMID 15121739)
- U 0126 inhibits the reaction [AGT protein results in increased phosphorylation of MAPK1 protein] (PMID 18511912)
- U 0126 inhibits the reaction [AGT protein results in increased phosphorylation of MAPK3 protein] (PMID 18511912)
- U 0126 inhibits the reaction [AGT protein results in increased phosphorylation of MYL9 protein] (PMID 18511912)
- U 0126 inhibits the reaction [cadmium acetate affects the localization of AIFM1 protein] (PMID 24577723, 25043952)
- U 0126 inhibits the reaction [IGF1 protein inhibits the reaction [Isoflurane results in decreased phosphorylation of AKT1 protein]] (PMID 25597859)
- U 0126 inhibits the reaction [IGF1 protein results in increased phosphorylation of AKT1 protein] (PMID 18388193)
- U 0126 inhibits the reaction [Palmitic Acid results in increased expression of ALPL mRNA] (PMID 24080574)
- U 0126 inhibits the reaction [APP protein modified form results in increased expression of GRK2 protein] (PMID 30399361)
- U 0126 inhibits the reaction [Lovastatin results in increased secretion of APP protein] (PMID 29341888)
- U 0126 inhibits the reaction [manganese(III) acetate dihydrate results in increased expression of AQP4 protein] (PMID 20648640)
- U 0126 inhibits the reaction [[Atrazine inhibits the reaction [FSHB protein results in increased expression of LHCGR mRNA]] inhibits the reaction [CGA protein results in increased expression of AREG mRNA]] (PMID 23583632)
- U 0126 inhibits the reaction [2-chloro-N(6)cyclopentyladenosine results in increased phosphorylation of BAD protein] (PMID 17293559)
- U 0126 inhibits the reaction [LY 379268 results in increased phosphorylation of BAD protein] (PMID 17293559)
- U 0126 inhibits the reaction [cadmium acetate results in increased expression of BAX protein] (PMID 24577723, 25043952)
- U 0126 inhibits the reaction [Cisplatin results in increased expression of BAX protein] (PMID 19428505)
- U 0126 inhibits the reaction [Doxorubicin results in increased expression of BAX protein] (PMID 18775851)
- U 0126 inhibits the reaction [Oxaliplatin results in increased expression of BAX protein] (PMID 19428505)
- U 0126 inhibits the reaction [Doxorubicin results in increased expression of BBC3 protein] (PMID 18775851)
- U 0126 inhibits the reaction [cadmium acetate results in decreased expression of BCL2 protein] (PMID 24577723, 25043952)
- U 0126 inhibits the reaction [Cisplatin results in increased phosphorylation of and results in decreased activity of BCL2 protein] (PMID 19428505)
- U 0126 inhibits the reaction [Doxorubicin results in decreased expression of BCL2 protein] (PMID 18775851)
- U 0126 inhibits the reaction [Oxaliplatin results in increased phosphorylation of and results in decreased activity of BCL2 protein] (PMID 19428505)
- Tacrolimus promotes the reaction [U 0126 inhibits the reaction [decamethrin results in increased expression of BDNF exon]] (PMID 22079160)
- U 0126 inhibits the reaction [3,3',4',5,6,7,8-heptamethoxyflavone results in increased expression of BDNF protein] (PMID 31195342)
- U 0126 inhibits the reaction [[alpha-Amino-3-hydroxy-5-methyl-4-isoxazolepropionic Acid co-treated with aniracetam] results in increased expression of BDNF mRNA] (PMID 15287886)
- U 0126 inhibits the reaction [BDNF protein results in increased phosphorylation of CREB1 protein] (PMID 14622123)
- U 0126 inhibits the reaction [decamethrin results in increased expression of BDNF exon] (PMID 22079160)
- U 0126 inhibits the reaction [decamethrin results in increased expression of BDNF mRNA] (PMID 16166269)
- U 0126 promotes the reaction [Tacrolimus inhibits the reaction [decamethrin results in increased expression of BDNF exon]] (PMID 22079160)
- U 0126 inhibits the reaction [cadmium acetate results in increased expression of BECN1 protein] (PMID 29870746)
- U 0126 inhibits the reaction [decamethrin results in increased expression of BECN1 protein] (PMID 26588882)
- U 0126 inhibits the reaction [Palmitic Acid results in increased expression of BGLAP mRNA] (PMID 24080574)
- U 0126 inhibits the reaction [Atorvastatin results in decreased expression of and results in increased cleavage of BID protein] (PMID 18339080)
- U 0126 inhibits the reaction [BTC protein results in increased expression of CCND1 protein] (PMID 19105244)
- U 0126 inhibits the reaction [NGF protein results in increased expression of CALCA mRNA] (PMID 12574409)
- U 0126 inhibits the reaction [Streptozocin results in decreased expression of CALCA protein] (PMID 30583000)
- U 0126 inhibits the reaction [Cadmium Chloride results in increased phosphorylation of CAMK2A protein] (PMID 21933187)
- U 0126 promotes the reaction [cadmium acetate results in increased expression of CASP12 protein] (PMID 29870746)
- U 0126 inhibits the reaction [2-chloro-N(6)cyclopentyladenosine inhibits the reaction [[Oxygen deficiency co-treated with Glucose deficiency] results in increased activity of CASP3 protein]] (PMID 17293559)
- U 0126 inhibits the reaction [Atorvastatin results in increased activity of CASP3 protein] (PMID 18339080)
- U 0126 inhibits the reaction [cadmium acetate results in increased cleavage of CASP3 protein] (PMID 24577723, 25043952)
- U 0126 inhibits the reaction [Cadmium Chloride results in increased cleavage of and results in increased activity of CASP3 protein] (PMID 18703135)
- U 0126 inhibits the reaction [Cadmium results in increased activity of and results in increased cleavage of CASP3 protein] (PMID 24824807)
- U 0126 inhibits the reaction [cobaltous chloride results in increased cleavage of and results in increased activity of CASP3 protein] (PMID 21998720)
- U 0126 inhibits the reaction [decamethrin results in increased cleavage of CASP3 protein] (PMID 26588882)
- U 0126 inhibits the reaction [Doxorubicin results in increased activity of CASP3 protein] (PMID 18775851)
- U 0126 inhibits the reaction [LY 379268 inhibits the reaction [[Oxygen deficiency co-treated with Glucose deficiency] results in increased activity of CASP3 protein]] (PMID 17293559)
- U 0126 inhibits the reaction [manganese chloride results in increased expression of CASP3 mRNA] (PMID 16787641)
- U 0126 inhibits the reaction [manganese chloride results in increased expression of CASP3 protein] (PMID 16787641)
- U 0126 inhibits the reaction [Manganese results in increased expression of CASP3 mRNA] (PMID 16787641)
- U 0126 inhibits the reaction [Manganese results in increased expression of CASP3 protein] (PMID 16787641)
- U 0126 inhibits the reaction [rhodioloside inhibits the reaction [Hydrogen Peroxide results in increased expression of CASP3 protein]] (PMID 39109685)
- U 0126 promotes the reaction [Vitamin K 3 results in increased activity of CASP3 protein] (PMID 16310883)
- U 0126 inhibits the reaction [Atorvastatin results in increased activity of CASP9 protein] (PMID 18339080)
- U 0126 inhibits the reaction [Doxorubicin results in increased cleavage of CASP9 protein] (PMID 18775851)
- U 0126 inhibits the reaction [FGF10 protein inhibits the reaction [Asbestos results in increased activity of CASP9 protein]] (PMID 15618436)
- U 0126 inhibits the reaction [CCK protein results in increased phosphorylation of TH protein] (PMID 19176891)
- U 0126 inhibits the reaction [diphenylarsinic acid results in increased secretion of CCL2 protein] (PMID 28087833)
- U 0126 inhibits the reaction [[Antimony Potassium Tartrate results in increased abundance of Antimony] which results in increased expression of CCND1 protein] (PMID 34571074)
- U 0126 inhibits the reaction [IGF1 protein results in increased expression of CCND1 protein] (PMID 19105244)
- U 0126 inhibits the reaction [Cadmium Chloride results in increased cleavage of CDH2 protein] (PMID 23876460)
- U 0126 inhibits the reaction [cordycepin results in decreased expression of CDK2 protein] (PMID 22366198)
- U 0126 inhibits the reaction [cordycepin results in decreased expression of CDK4 protein] (PMID 22366198)
- U 0126 inhibits the reaction [cordycepin results in increased expression of CDKN1B protein] (PMID 22366198)
- U 0126 inhibits the reaction [[Atrazine inhibits the reaction [FSHB protein results in increased expression of LHCGR mRNA]] inhibits the reaction [CGA protein results in increased expression of EREG mRNA]] (PMID 23583632)
- U 0126 inhibits the reaction [[Atrazine inhibits the reaction [FSHB protein results in increased expression of LHCGR mRNA]] inhibits the reaction [CGA protein results in increased expression of PGR mRNA]] (PMID 23583632)
- U 0126 inhibits the reaction [[Air Pollutants results in increased abundance of Particulate Matter] which results in increased expression of CHRM3 mRNA] (PMID 39019094)
- U 0126 inhibits the reaction [[Air Pollutants results in increased abundance of Particulate Matter] which results in increased expression of CHRM3 protein] (PMID 39019094)
- U 0126 inhibits the reaction [Particulate Matter results in increased expression of CHRM3 mRNA] (PMID 26916448)
- U 0126 inhibits the reaction [Particulate Matter results in increased expression of CHRM3 protein] (PMID 26916448)
- U 0126 inhibits the reaction [Lovastatin results in increased expression of CHRNA7 protein] (PMID 29341888)
- U 0126 inhibits the reaction [Sodium Chloride results in increased expression of CLDN4 mRNA] (PMID 23816505)
- U 0126 inhibits the reaction [Sodium Chloride results in increased expression of CLDN4 protein] (PMID 23816505)
- U 0126 inhibits the reaction [3,3',4',5,6,7,8-heptamethoxyflavone results in increased phosphorylation of CREB1 protein] (PMID 31195342)
- U 0126 inhibits the reaction [[Antimony Potassium Tartrate results in increased abundance of Antimony] which results in increased phosphorylation of CREB1 protein] (PMID 34571074)
- U 0126 inhibits the reaction [Capsaicin results in increased phosphorylation of CREB1 protein] (PMID 16159392)
- U 0126 inhibits the reaction [Cocaine results in increased phosphorylation of CREB1 protein] (PMID 16219028)
- U 0126 inhibits the reaction [EDN1 protein results in increased phosphorylation of CREB1 protein] (PMID 14741741)
- U 0126 inhibits the reaction [Oxaliplatin results in increased expression of and results in increased phosphorylation of CREB1 protein] (PMID 37453670)
- U 0126 inhibits the reaction [diphenylarsinic acid results in increased secretion of CXCL1 protein] (PMID 28087833)
- U 0126 inhibits the reaction [Palmitic Acid results in increased expression of CYBB mRNA] (PMID 24080574)
- U 0126 inhibits the reaction [Atrazine promotes the reaction [FSHB protein results in increased expression of CYP11A1 mRNA]] (PMID 25253736)
- U 0126 inhibits the reaction [FSHB protein results in increased expression of CYP11A1 mRNA] (PMID 25253736)
- U 0126 inhibits the reaction [nickel sulfate results in decreased expression of CYP11A1 mRNA] (PMID 29567110)
- U 0126 inhibits the reaction [nickel sulfate results in decreased expression of CYP11A1 protein] (PMID 29567110)
- U 0126 inhibits the reaction [nickel sulfate results in decreased expression of CYP17A1 mRNA] (PMID 29567110)
- U 0126 inhibits the reaction [nickel sulfate results in decreased expression of CYP17A1 protein] (PMID 29567110)
- U 0126 inhibits the reaction [Atrazine inhibits the reaction [FSHB protein results in increased expression of CYP19A1 mRNA]] (PMID 23583632)
- U 0126 promotes the reaction [cadmium acetate results in increased expression of DDIT3 protein] (PMID 29870746)
- U 0126 inhibits the reaction [Hydrogen Peroxide inhibits the reaction [Colforsin results in increased activity of DIO2 protein]] (PMID 18420745)
- U 0126 inhibits the reaction [Hydrogen Peroxide inhibits the reaction [Colforsin results in increased expression of DIO2 mRNA]] (PMID 18420745)
- U 0126 inhibits the reaction [Hydrogen Peroxide results in increased expression of DIO2 mRNA] (PMID 18420745)
- U 0126 inhibits the reaction [Fluoxetine results in increased activity of DIO3 protein] (PMID 15456934)
- U 0126 inhibits the reaction [Fluoxetine results in increased expression of DIO3 mRNA] (PMID 15456934)
- U 0126 inhibits the reaction [Hydrogen Peroxide results in increased activity of DIO3 protein] (PMID 18420745)
- U 0126 inhibits the reaction [Hydrogen Peroxide results in increased expression of DIO3 mRNA] (PMID 18420745)
- U 0126 inhibits the reaction [EDN1 protein results in increased activity of RPS6KB1 protein] (PMID 12411397)
- U 0126 inhibits the reaction [EDN1 protein results in increased expression of HOMER1 mRNA alternative form] (PMID 16786172)
- U 0126 inhibits the reaction [EDN1 protein results in increased expression of JUN mRNA] (PMID 12169099)
- U 0126 inhibits the reaction [EDN1 protein results in increased phosphorylation of EIF4EBP1 protein] (PMID 12411397)
- U 0126 inhibits the reaction [EDN1 protein results in increased phosphorylation of GSK3A protein] (PMID 17993264)
- U 0126 inhibits the reaction [EDN1 protein results in increased phosphorylation of GSK3B protein] (PMID 17993264)
- U 0126 inhibits the reaction [Particulate Matter results in increased expression of EDNRA protein] (PMID 26496744)
- U 0126 inhibits the reaction [Smoke results in increased expression of EDNRA protein] (PMID 36183783)
- U 0126 inhibits the reaction [Tobacco Smoke Pollution results in increased expression of EDNRA mRNA] (PMID 27212444)
- U 0126 inhibits the reaction [Tobacco Smoke Pollution results in increased expression of EDNRA protein] (PMID 27212444)
- U 0126 inhibits the reaction [Cyclosporine results in increased expression of EDNRB mRNA] (PMID 25772258)
- U 0126 inhibits the reaction [Cyclosporine results in increased expression of EDNRB protein] (PMID 25772258)
- U 0126 inhibits the reaction [Particulate Matter results in increased expression of EDNRB mRNA] (PMID 32710959)
- U 0126 inhibits the reaction [Particulate Matter results in increased expression of EDNRB protein] (PMID 26496744, 32710959)
- U 0126 inhibits the reaction [Smoke analog results in increased expression of EDNRB protein] (PMID 20716444)
- U 0126 inhibits the reaction [Smoke results in increased expression of EDNRB mRNA] (PMID 18718921)
- U 0126 inhibits the reaction [Smoke results in increased expression of EDNRB protein] (PMID 18718921, 36183783)
- U 0126 promotes the reaction [cadmium acetate results in increased phosphorylation of EIF2S1 protein] (PMID 29870746)
- U 0126 inhibits the reaction [Phenylephrine results in increased phosphorylation of EIF4E protein] (PMID 15757502)
- U 0126 inhibits the reaction [MAP2K1 protein results in increased phosphorylation of EIF4EBP1 protein] (PMID 12411397)
- U 0126 inhibits the reaction [Phenylephrine results in increased phosphorylation of EIF4EBP1 protein] (PMID 12411397)
- U 0126 inhibits the reaction [cadmium acetate affects the localization of ENDOG protein] (PMID 24577723)
- U 0126 inhibits the reaction [FGF1 protein results in increased expression of POSTN mRNA] (PMID 15121739)
- U 0126 inhibits the reaction [FGF1 protein results in increased expression of SPP1 mRNA] (PMID 15121739)
- U 0126 inhibits the reaction [Lipopolysaccharides results in increased expression of FGF2 protein] (PMID 30980805)
- U 0126 promotes the reaction [diphenylarsinic acid results in increased secretion of FGF2 protein] (PMID 28087833)
- U 0126 inhibits the reaction [15-deoxy-delta(12,14)-prostaglandin J2 results in increased expression of FOS mRNA] (PMID 11687581)
- U 0126 inhibits the reaction [diphenylarsinic acid results in increased expression of and results in increased phosphorylation of FOS protein] (PMID 28087833)
- U 0126 inhibits the reaction [Morphine results in increased expression of FOS protein] (PMID 22258905)
- U 0126 inhibits the reaction [Atrazine inhibits the reaction [FSHB protein results in increased abundance of Estradiol]] (PMID 23583632)
- U 0126 inhibits the reaction [Atrazine inhibits the reaction [FSHB protein results in increased expression of LHCGR mRNA]] (PMID 23583632)
- U 0126 inhibits the reaction [Atrazine promotes the reaction [FSHB protein results in increased expression of STAR mRNA]] (PMID 25253736)
- U 0126 inhibits the reaction [FSHB protein results in increased abundance of Progesterone] (PMID 22067323)
- U 0126 inhibits the reaction [FSHB protein results in increased expression of STAR mRNA] (PMID 25253736)
- U 0126 inhibits the reaction [FSHB protein results in increased phosphorylation of MAPK1 protein] (PMID 24071787)
- U 0126 inhibits the reaction [FSHB protein results in increased phosphorylation of MAPK3 protein] (PMID 24071787)
- U 0126 inhibits the reaction [FSHB protein results in increased phosphorylation of TSC2 protein] (PMID 17510244)
- U 0126 inhibits the reaction [hexabromocyclododecane inhibits the reaction [FSHB protein results in increased expression of LHCGR mRNA]] (PMID 24071787)
- U 0126 inhibits the reaction [hexabromocyclododecane promotes the reaction [FSHB protein results in increased phosphorylation of MAPK1 protein]] (PMID 24071787)
- U 0126 inhibits the reaction [hexabromocyclododecane promotes the reaction [FSHB protein results in increased phosphorylation of MAPK3 protein]] (PMID 24071787)
- U 0126 promotes the reaction [FSHB protein results in increased abundance of Estradiol] (PMID 22067323)
- U 0126 promotes the reaction [FSHB protein results in increased expression of LHCGR mRNA] (PMID 24071787)
- U 0126 inhibits the reaction [Potassium Chloride results in increased expression of GAP43 mRNA] (PMID 18004999)
- U 0126 inhibits the reaction [Potassium Chloride results in increased expression of GAP43 protein] (PMID 18004999)
- U 0126 inhibits the reaction [Plant Extracts results in increased expression of GCLC mRNA] (PMID 20399244)
- U 0126 inhibits the reaction [Docosahexaenoic Acids results in increased expression of GDNF mRNA] (PMID 28797567)
- U 0126 inhibits the reaction [Docosahexaenoic Acids results in increased secretion of GDNF protein] (PMID 28797567)
- U 0126 inhibits the reaction [Fluoxetine results in increased expression of GDNF mRNA] (PMID 15456934)
- U 0126 inhibits the reaction [[Antimony Potassium Tartrate results in increased abundance of Antimony] which results in increased expression of GFAP mRNA] (PMID 34571074)
- U 0126 inhibits the reaction [Cocaine results in increased expression of GRIA1 protein] (PMID 19474322)
- U 0126 inhibits the reaction [bisphenol A results in increased phosphorylation of GRIN1 protein] (PMID 21763338)
- U 0126 inhibits the reaction [estradiol 3-benzoate results in increased phosphorylation of GRIN1 protein] (PMID 21763338)
- U 0126 inhibits the reaction [bisphenol A results in increased phosphorylation of GRIN2B protein] (PMID 21763338)
- U 0126 inhibits the reaction [estradiol 3-benzoate results in increased phosphorylation of GRIN2B protein] (PMID 21763338)
- U 0126 inhibits the reaction [GRN protein results in decreased susceptibility to 1-methyl-4-phenyl-2,3-dihydropyridinium] (PMID 21820214)
- U 0126 inhibits the reaction [GRN protein results in increased phosphorylation of MAPK1 protein] (PMID 21820214)
- U 0126 inhibits the reaction [GRN protein results in increased phosphorylation of MAPK3 protein] (PMID 21820214)
- U 0126 promotes the reaction [Wortmannin inhibits the reaction [GRN protein results in decreased susceptibility to 1-methyl-4-phenyl-2,3-dihydropyridinium]] (PMID 21820214)
- U 0126 inhibits the reaction [Tetradecanoylphorbol Acetate results in increased phosphorylation of GSK3A protein] (PMID 17993264)
- U 0126 inhibits the reaction [Tetradecanoylphorbol Acetate results in increased phosphorylation of GSK3B protein] (PMID 17993264)
- U 0126 inhibits the reaction [Acrylamide results in increased expression of HMOX1 mRNA] (PMID 29426002)
- U 0126 inhibits the reaction [diphenylarsinic acid results in increased expression of HMOX1 protein] (PMID 28087833)
- U 0126 inhibits the reaction [Lansoprazole results in increased expression of HMOX1 protein] (PMID 19628634)
- U 0126 inhibits the reaction [Oxidopamine results in increased expression of HMOX1 protein] (PMID 21397656)
- U 0126 inhibits the reaction [Plant Extracts promotes the reaction [NFE2L2 protein binds to HMOX1 promoter]] (PMID 20399244)
- U 0126 inhibits the reaction [Plant Extracts results in increased expression of HMOX1 mRNA] (PMID 20399244)
- U 0126 inhibits the reaction [Resveratrol results in increased expression of HMOX1 protein] (PMID 15882976)
- U 0126 inhibits the reaction [Glycine results in increased phosphorylation of HNRNPK protein] (PMID 24990929)
- U 0126 inhibits the reaction [nickel sulfate results in decreased expression of HSD17B3 mRNA] (PMID 29567110)
- U 0126 inhibits the reaction [diphenylarsinic acid results in increased expression of HSPA1A protein] (PMID 28087833)
- U 0126 promotes the reaction [cadmium acetate results in increased expression of HSPA5 protein] (PMID 29870746)
